MNXR204365: reaction in the MetaNetX namespace

Reaction: (4Z,7Z,10Z,13Z,16Z,19Z)-docosahexaenoyl-CoA (MNXM1104405) + (S)-carnitine (MNXM1105736) = CoA (MNXM727276) + Cervonyl carnitine (MNXM8387)
Mass and charge balanced.
Compounds:
- (4Z,7Z,10Z,13Z,16Z,19Z)-docosahexaenoyl-CoA (MNXM1104405; chebi:74298), C43H62N7O17P3S, charge -4, SMILES CC/C=C\C/C=C\C/C=C\C/C=C\C/C=C\C/C=C\CCC(=O)SCCNC(=O)CCNC(=O)[C@H](O)C(C)(C)COP(=O)([O-])OP(=O)([O-])OC[C@H]1O[C@@H](N2C=NC3=C2N=CN=C3N)[C@H](O)[C@@H]1OP(=O)([O-])[O-]
- (S)-carnitine (MNXM1105736; chebi:11060), C7H15NO3, charge 0, SMILES C[N+](C)(C)C[C@@H](O)CC(=O)[O-]
- CoA (MNXM727276; chebi:57287), C21H32N7O16P3S, charge -4, SMILES CC(C)(COP(=O)([O-])OP(=O)([O-])OC[C@H]1O[C@@H](N2C=NC3=C2N=CN=C3N)[C@H](O)[C@@H]1OP(=O)([O-])[O-])[C@@H](O)C(=O)NCCC(=O)NCCS
- Cervonyl carnitine (MNXM8387; chebi:171116), C29H45NO4, charge 0, SMILES CC/C=C/C/C=C/C/C=C/C/C=C/C/C=C/C/C=C/CCC(=O)OC(CC(=O)[O-])C[N+](C)(C)C

The same reaction in each source database:
- VMH C226CPT1: L-Carnitine + cervonyl coenzyme A => Coenzyme A + cervonyl carnitine
- VMH C226CPT2: Coenzyme A + cervonyl carnitine => L-Carnitine + cervonyl coenzyme A
- VMH HMR_2870: L-Carnitine + cervonyl coenzyme A => Coenzyme A + cervonyl carnitine
